RBM3 (Homo sapiens): relations recorded in Comparative Toxicogenomics Database
Pathway Commons computed the links between genes from records about chemicals. Many just mean that two genes share a chemical or a treatment in the cited papers.

RBM3 has its expression controlled by FGF2 [PMID 37664457]; INS [PMID 28628672].
RBM3 is affected by 17beta-estradiol [PMID 22574217]; 3',5'-cyclic UMP; 3-isobutyl-1-methyl-7H-xanthine [PMID 28628672]; Bisphenol B [PMID 34186270]; CCCP [PMID 15075239]; FR900359 [PMID 37730182]; Glucose [PMID 10026205]; N(alpha)-methyl-L-tryptophan [PMID 31054353]; N-methyl-4-phenylpyridinium [PMID 14649730, 24810058]; N-nitrosodiethylamine [PMID 21527772]; all-trans-retinoic acid [PMID 33167477]; aristolochic acid A [PMID 33212167]; benzo[a]pyrene [PMID 21632981, 27901495]; bis(2-ethylhexyl) phthalate [PMID 31163220]; bisphenol A [PMID 28628672, 33670352, 37567409]; cadmium atom [PMID 35301059, 37325564]; caffeine [PMID 35688186]; carbamazepine [PMID 25979313]; cisplatin [PMID 27594783]; cobalt dichloride [PMID 19376846]; copper(II) sulfate [PMID 19549813]; cyclosporin A [PMID 20106945, 21632981]; deoxynivalenol [PMID 31863870]; dexamethasone [PMID 28628672]; dicrotophos [PMID 28302478].
RBM3 is affected by diuron [PMID 21551480, 35967413]; ethanol [PMID 28986285]; ethyl methanesulfonate [PMID 23649840]; hydrogen peroxide [PMID 20044591]; indometacin [PMID 28628672]; ivermectin [PMID 32959892]; lead(0) [PMID 28903495]; methylarsonous acid [PMID 23487506]; quercetin [PMID 15309432, 21632981]; ribonucleotide; rotenone [PMID 34602532, 35544339]; sodium arsenite [PMID 34032870]; sodium azide [PMID 15075239]; sodium dichromate [PMID 17685462, 25993096]; sunitinib [PMID 31533062]; uranium atom [PMID 15672453]; valproic acid [PMID 23179753, 25979313, 28001369, 29154799].
RBM3 is in a complex with MZF1.